A drug

[Properties]
  Source: Matricaria recutita

[Efficacy]
  Sedative

Name of this drug: German chamomile flower (Non-JPS)
KEGG drug D09212
Also called: Chamomile (NF XXI); Chamomillae flos

[Classification]
  Classification of Japanese OTC drugs > Agents for dental and stomatological use > 75 Toothache and pyorrhea remedies
  Risk category of Japanese OTC drugs > Third-class OTC drugs > Crude drugs > Chamomile
  Crude drugs > Dicot plants: asterids > Asteraceae (daisy family)
  Drugs listed in the Japanese Pharmacopoeia > Crude drugs (non-JPS)

[Comment]
  Asteraceae (daisy family) Chamomile consists of the dried flower heads of Matricaria recutita; Standards for non-pharmacopoeial crude drugs

[Cross-references]
  PubChem: 96025892
